SynGO synapse annotation of Ctbp1
GO-CAM causal activity model. Organism: Rattus norvegicus.
Rationale: This study provides evidence for a role of CtBP1 in presynapse to nucleus signaling. CtBP1 was previously shown to act as a transcriptional repressor. The authors overexpress CtBP1 coupled to photo-activatable GFP (CtBP1intPAEGFP), and demonstrate that photoactivation at the presynapse leads to a buildup of fluorescence in the nucleus (Figure 3). In line with a role in gene expression, knockdown of CtBP1 affects the expression of multiple neuronal genes (figure 5).. Experimental description: We used CtBP1-S (NM_019201.3, NP_062074.2) for all expression studies in this work. (NP_062074.2 is rat protein, NCBI genpept) 24/11/2017 Pim: Authors use a mix of rat and mouse tissues for their experiments. CTB1 overexpression constructs are rat species. Ctb1 location is primarily studied in rat tissue. Functions of Bsn and Pclo on Ctb1 are studied in a mouse context (KO animals). Fig.3 uses overexpressed rat CtBP1 and therefore annotation is made against rat species.
Gene products: Ctbp1

Annotated activities:
1. activity of Ctbp1 [cell-based assay, genetically encoded fluorescent electrophysiology assay, over expression analysis, wide-field fluorescence microscopy: PMID 25652077]
   part of: presynapse to nucleus signaling pathway (occurs in glutamatergic synapse (part of hippocampal formation)) [PMID 25652077]